Possible Homo sapiens genes, matched automatically to the figure's text: ACTA1, ACTA2, ACTB, ACTC1, ACTG1, ACTG2, MYH14, MYO6, MYO10, MYO16, MYO19, MYH1, MYH10, MYH11, MYH13, MYH15, MYH16, MYH2, MYH3, MYH4, MYH6, MYH7, MYH7B, MYH8, MYH9, MYO1A, MYO1B, MYO1C, MYO1D, MYO1E, MYO1F, MYO1G, MYO1H, MYO3A, MYO3B, MYO5A, MYO5B, MYO5C, MYO7A, MYO7B, MYO9A, MYO9B, MYO15A, MYO15B, MYO18A, MYO18B, MYL1, MYL3, MYL4, MYL6, MYL6B, MYL10, MYL12A, MYL12B, MYL2, MYL5, MYL7, MYL9, MYL11, MYLK, MYLK2, MYLK3, F11R, CDH1, CDH10, CDH11, CDH12, CDH13, CDH15, CDH16, CDH17, CDH18, CDH19, CDH2, CDH20, CDH22, CDH24, CDH3, CDH4, CDH5, CDH6, CDH7, CDH8, CDH9

Caption: In non-infected cells (on the left), tight junctions (JAM, Occludin and Claudin) and adherens junctions (Cadherin) stabilize cell–cell junctions while ZO/Cadherin proteins connect junctions and actin cytoskeleton. During leptospiral infection (on the right), L. interrogans induces the expression and secretion of two virulence-modifying (VM) proteins, LIMLP_11655 and LIMLP_11660. These proteins would interact directly with host epithelial cells, very likely by binding of their Ricin B domain to lectin receptors present at the host cell surface. The VMs could be then internalized within the host cell, where they trigger an increase in intracellular calcium levels. This calcium deregulation would activate the calmodulin-MLCK pathway, leading to actin cytoskeleton remodeling and ultimately disassembly of tight and adherens junctions. The resulting loss of barrier integrity facilitates L. interrogans transmigration across epithelial and endothelial cell layers, promoting systemic dissemination to target organs, such as liver and kidneys. This illustration was created using BioRender (GIRAUD GATINEAU, A. (2026) https://BioRender.com/r8e6v70)
Paper: In vivo dual RNA-Seq uncovers key effectors of epithelial barrier disruption by an extracellular pathogen. Alexandre Giraud-Gatineau, et al. Nat Commun. 2026;17(NA). PMC12966279, F10
Pathway figure: Proposed model of VM protein-mediated disruption of cell–cell junctions
